Pathway figure: SARS-CoV-2 detection in primary thyroid sarcoma: coincidence or interaction?
Paper: SARS-CoV-2 detection in primary thyroid sarcoma: coincidence or interaction?. M. L. Tanda, et al. J Endocrinol Invest. 2022;45(5):1059-1063. PMC8727071, F2
Candidate Homo sapiens genes, from OCR of the figure and alias matching: MDM2, TP53, TP63, TP73, PLP1, PTHLH, PRDX5, PDXP, ERVK-8, ERVK-10, ERVK-9, ERVK-21, ERVK-18, ERVK-25, ERVK-24, ERVK-19, IFNK, IFNW1, IFNA1, IFNA2, IFNA4, IFNA5, IFNA6, IFNA7, IFNA8, IFNA10, IFNA13, IFNA14, IFNA16, IFNA17, IFNA21, IFNB1

Caption: Proposed pathogenic pathway of the interplay between SARS-CoV-2 and sarcoma. Sarcoma and SARS-CoV-2 polylipoproteins (PLPs) concur to the overexpression of MDM2, which ubiquitinates p53. P53 downregulation, in turn, favors cancer proliferation and SARS-CoV-2 infection and survival
